RHEA:35055: 3,6-dichlorocatechol + O2 = (2E,4E)-2,5-dichloromuconate + H(+)

Left side:
- 3,6-dichlorocatechol [3,6-dichlorocatechol(1−)]: CHEBI:77767; formula C6H3Cl2O2, charge -1; SMILES [O-]c1c(Cl)ccc(Cl)c1O
- O2 [dioxygen]: CHEBI:15379; formula O2, charge 0; SMILES O=O
Right side:
- (2E,4E)-2,5-dichloromuconate [2,5-dichloro-cis,cis-muconate(2−)]: CHEBI:19375; formula C6H2Cl2O4, charge -2; SMILES O=C([O-])/C(Cl)=C\C=C(\Cl)C(=O)[O-]
- H(+) [hydron]: CHEBI:15378; formula H, charge 1; SMILES [H+]
Reaction SMILES (left to right): [O-]C1=C(O)C(Cl)=CC=C1Cl.O=O>>O=C([O-])/C(Cl)=C\C=C(\Cl)C(=O)[O-].[H+]
Status: approved, chemically balanced.
Cross-references: MetaCyc CHLOROCATDIOXY-RXN; KEGG R05409

Enzymes curated in Swiss-Prot (7 proteins, 6 organisms):
- Pseudomonas sp. (strain P51): tcbC, Chlorocatechol 1,2-dioxygenase (P27098; experimental; PMID:2013566)
- Rhodococcus opacus (Nocardia opaca): clcA, 4-chlorocatechol 1,2-dioxygenase (O67987; experimental; PMID:7813460)
- Burkholderia cepacia (Pseudomonas cepacia): tfdC, Chlorocatechol 1,2-dioxygenase (P0A397; by similarity)
- Cupriavidus pinatubonensis (strain JMP 134 / LMG 1197) (Cupriavidus necator (strain JMP 134)): tfdC, Chlorocatechol 1,2-dioxygenase (P0A396; by similarity)
- Delftia acidovorans (Pseudomonas acidovorans) (Comamonas acidovorans): tfdC, Chlorocatechol 1,2-dioxygenase 1 (P83115; by similarity); Chlorocatechol 1,2-dioxygenase 2 (P83116; by similarity)
- Pseudomonas putida (Arthrobacter siderocapsulatus): clcA, Chlorocatechol 1,2-dioxygenase (P11451; by similarity)

Literature: PMID:8526500, PMID:2013566
